pmm2 (ZFIN:ZDB-GENE-030722-6)
GO-CAM causal activity model. Organism: Danio rerio.

Annotated activities:
- pmm2 acts causally upstream of or within embryonic cranial skeleton morphogenesis [PMID 22956764]
- pmm2 acts causally upstream of or within protein N-linked glycosylation [PMID 22956764]
- pmm2 acts causally upstream of or within chondrocyte morphogenesis [PMID 22956764]
- pmm2 acts causally upstream of or within neurogenesis [PMID 22956764]